A human signalling or metabolic network element (an asterisk marks a variant)

Definition
PROK2* -> PROKR1/2 -> GNAI -> ERK

Steps
Step 1: PROK2* activates PROKR1/2 (PROKR1, PROKR2).
Step 2: PROKR1/2 activates GNAI (GNAI1, GNAI2, GNAI3).
Step 3: GNAI activates ERK (MAPK1, MAPK3).

Variants
* 60675v1 (PROK2*)  PROK2 mutation

Genes
* PROK2; prokineticin 2 (GeneID 60675)
* PROKR1; prokineticin receptor 1 (GeneID 10887)
* PROKR2; prokineticin receptor 2 (GeneID 128674)
* GNAI1; G protein subunit alpha i1 (GeneID 2770)
* GNAI2; G protein subunit alpha i2 (GeneID 2771)
* GNAI3; G protein subunit alpha i3 (GeneID 2773)
* MAPK1; mitogen-activated protein kinase 1 (GeneID 5594)
* MAPK3; mitogen-activated protein kinase 3 (GeneID 5595)

Name of this network: Mutation-inactivated PROK2 to PROK-PRKR-Gi-ERK signaling pathway
KEGG network element N00880, Homo sapiens
Type: Variant

Diseases
* Hypogonadotropic hypogonadism (H00255)

References
* Cole LW et al. Mutations in prokineticin 2 and prokineticin receptor 2 genes in human gonadotrophin-releasing hormone deficiency: molecular genetics and clinical spectrum. J Clin Endocrinol Metab 93:3551-9 (2008) doi:10.1210/jc.2007-2654
* Dode C and Rondard P. PROK2/PROKR2 Signaling and Kallmann Syndrome. Front Endocrinol (Lausanne) 4:19 (2013) doi:10.3389/fendo.2013.00019
* Chen J et al. Identification and pharmacological characterization of prokineticin 2 beta as a selective ligand for prokineticin receptor 1. Mol Pharmacol 67:2070-6 (2005) doi:10.1124/mol.105.011619
